Pathway figure: What Are the Clinical and Systemic Results of Periodontitis Treatment in Obese Individuals?
Paper: What Are the Clinical and Systemic Results of Periodontitis Treatment in Obese Individuals?. Carina M. Silva-Boghossian, et al. Curr Oral Health Rep. 2021;8(3):48-65. PMC8327900, F1a
Automatic matches of the figure's words to Homo sapiens gene names (unchecked): MAPK8, MAPK9, MAPK10, KRAS, HRAS, NRAS, ZHX2, ARAF, BRAF, RAF1, MAP2K7, MAP2K1, MAP2K2, EPHB2, MAPK1, MAPK3, INSR, IGF1R, INSRR, IARS1, IRS1, IRS2, IRS4, MPEG1, PIK3CA, PIK3CB, PIK3CD, PIK3CG, PIK3R3, PIK3R4, PIK3R5, PIK3R6, PIK3R1, PIK3R2, PDK1, PDPK1, AKT1, AKT2, AKT3, PRKAA1, PRKAA2, PRKAB1, PRKAB2, PRKAG1, PRKAG2, PRKAG3, NFKB1, RELA, RELB, REL, NFKB2, ADIPOR2, ADIPOR1, APPL1, PPARA, PPARGC1A, KLK15

Caption: a Insulin and adiponectin pathways in healthy subjects. Insulin signaling is mediated by its receptor (InsR), in the cell membrane, which triggers two different intracellular pathways. The first one is called the metabolic arm; this path is dependent on IRS 1/2 and downstream activation of the PI3K-AKT path. This metabolic arm, besides its effects on glucose and lipid metabolism, possesses anti-apoptotic, anti-oxidative stress, and anti-inflammation response. The second arm (mitogenic arm) is mediated by MAPK-ERK activation, enhancing cellular growth, proliferation, and hypertrophy and evoking a pro-inflammatory response. In addition, insulin also induces FOXO1 transcription factor phosphorylation, preventing its nuclear translocation and AdipoRs transcriptional repression. Adiponectin is an insulin sensitize molecule that triggers the PI3K path through IRS 1/2 activation by its downstream effector APPL1. Moreover, adiponectin inhibits NFκ-B response, increases fatty acid oxidation, and decreases intracellular ceramide preventing endoplasmic reticulum (ER) stress. b Insulin pathways in insulin-resistant patients. The first step during insulin resistance is downregulation of circulating adiponectin that induces a pro-inflammatory response, mediated by NFκ-B, and reduces activation of PI3K-AKT, the metabolic arm path. In this case, downregulation of the anti-inflammatory metabolic arm of the insulin path favors the activation of the mitogenic and pro-inflammatory arm. In turn, downregulation results in nuclear translocation of the unphosphorylated form of the FOXO1 transcription factor that represses the transcription of adiponectin receptors. The major reduction in the adiponectin pathway increases the intracellular level of ceramides, which in turn lead to endoplasmic reticulum (ER) stress. The basal pro-inflammatory status of visceral adipose tissue enhances both TNF-α and IL-6 activation. TNF-α triggers JNK and IKK activation, part of the upstream NF-κ-B path, blocking IRS1/2 signal. The IL-6 signal transduction cascade activation induces SOCS3 transcription that also inhibits IRS1/2 activation. Taken together, these events drastically inhibit the metabolic anti-inflammatory arm of the insulin path decreasing both insulin and adiponectin sensibility in peripheral tissues favoring the pro-inflammatory response. ACC acetyl carboxylase, ACO enzyme acyl-CoA oxidase, AdipoRs and AdipoR1/2 adiponectin receptor 1 and 2, AKT or PKB protein kinase B, AMPK AMP-activated protein kinase, AP-1 activator protein 1, APPL1/2 an adaptor protein phosphotyrosine interacting with PH domain and leucine zipper 1 and 2, ERK extracellular signal-regulated kinases, FOXO1 Forkhead Box O1 (FOXO1) transcription factor, Gbr2 growth factor receptor-bound protein 2, IKK inhibitor of nuclear factor kappa-B kinase, IL-6 interleukin-6, InsR insulin receptor, IRS 1/2 insulin receptor substrate 1 and 2, JAK Janus kinase, JNK c-Jun N-terminal kinases, MAPK mitogen-activated protein kinase, MEK mitogen-activated protein kinase and MAP2K, NFκ-B nuclear factor kappa beta, p38MAPK p38 mitogen-activated protein kinase, PDK1 3-phosphoinositide-dependent protein kinase-1, PGC1-α peroxisome proliferator-activated receptor gamma coactivator 1-alpha, PI3K phosphoinositide 3-kinase, PPAR-α peroxisome proliferator-activated receptor-alpha, RAF RAF proto-oncogene serine/threonine-protein kinase, RAS rat Sarcoma virus, SOCS3 suppressor of cytokine signaling 3, STAT3 signal transducer and activator of transcription protein 3, TNF-α tumor necrosis factor-alpha
